Enzyme: nicotine dehydrogenase
EC 1.4.2.2
Class: Oxidoreductases > Acting on the CH-NH2 group of donors > With a cytochrome as acceptor
Systematic name: (S)-nicotine:cytochrome c oxidoreductase (N-methylmimosine-forming)
Also called: nicA2 (gene name)

[Reaction]
(S)-nicotine + 2 ferricytochrome c = N-methylmyosmine + 2 ferrocytochrome c + 2 H+

[Reactions in KEGG]
Nicotine + 2 Ferricytochrome c <=> N-Methylmyosmine + 2 Ferrocytochrome c + 2 H+ (R11175)

[Substrates]
(S)-nicotine; ferricytochrome c

[Products]
N-methylmyosmine; ferrocytochrome c; H+

[Pathways]
Nicotinate and nicotinamide metabolism (map00760)
Metabolic pathways (map01100)
Microbial metabolism in diverse environments (map01120)

[Comment]
The enzyme, characterized from the bacterium Pseudomonas putida S16, contains an FAD cofactor and belongs to the flavin-containing amine oxidase family. The enzyme from this bacterium is specific for the c-type cytochrome CycN. The product undergoes spontaneous hydrolysis to form pseudooxynicotine.

[Orthologs]
nicotine dehydrogenase (nox, nicA2, K20169)

[History]
EC 1.4.2.2 created 2022

[References]
Tang H et al. Systematic unraveling of the unsolved pathway of nicotine degradation in Pseudomonas. PLoS Genet 9:e1003923 (2013) PMID:24204321
Dulchavsky M et al. A cytochrome c is the natural electron acceptor for nicotine oxidoreductase. Nat Chem Biol 17:344-350 (2021) PMID:33432238
